Reaction: acetyl-CoA + 3-amino-4-hydroxybenzoate = 3-acetylamino-4-hydroxybenzoate + CoA
Mass and charge balanced.
Compounds:
- acetyl-CoA (MNXM1104266; chebi:57288), C23H34N7O17P3S, charge -4, SMILES CC(=O)SCCNC(=O)CCNC(=O)[C@H](O)C(C)(C)COP(=O)([O-])OP(=O)([O-])OC[C@H]1O[C@@H](N2C=NC3=C2N=CN=C3N)[C@H](O)[C@@H]1OP(=O)([O-])[O-]
- 3-amino-4-hydroxybenzoate (MNXM5513; chebi:60005), C7H6NO3, charge -1, SMILES NC1=CC(C(=O)[O-])=CC=C1O
- 3-acetylamino-4-hydroxybenzoate (MNXM14512; chebi:140533), C9H8NO4, charge -1, SMILES CC(=O)NC1=CC(C(=O)[O-])=CC=C1O
- CoA (MNXM727276; chebi:57287), C21H32N7O16P3S, charge -4, SMILES CC(C)(COP(=O)([O-])OP(=O)([O-])OC[C@H]1O[C@@H](N2C=NC3=C2N=CN=C3N)[C@H](O)[C@@H]1OP(=O)([O-])[O-])[C@@H](O)C(=O)NCCC(=O)NCCS

The same reaction in each source database:
- MetaCyc: 3-amino-4-hydroxybenzoate + acetyl-CoA => 3-acetylamino-4-hydroxybenzoate + coenzyme A
- Rhea: 3-amino-4-hydroxybenzoate + acetyl-CoA = 3-acetylamino-4-hydroxybenzoate + CoA
- ModelSEED: Acetyl-CoA + 3,4-AHBA = CoA + 3-acetylamino-4-hydroxybenzoate

Names: arylamine N-acetyltransferase
EC numbers: 2.3.1.5 (arylamine N-acetyltransferase)
Source identifiers: MetaCyc RXN-13870, Rhea 56316, ModelSEED rxn45313
MetaNetX MNXR118363
